# SNAPC5
Organism: Homo sapiens

Complexes listed under this subunit:
SNAPc (small nuclear RNA-activating protein) complex: SNAPC5, SNAPC2, SNAPC1, SNAPC4, SNAPC3 [CORUM, Compleat, ComplexPortal, hu.MAP, hu.MAP2, hu.MAP3; PMID 9732265, 14755292, 11056176, 36369505]